Category: Peptidase T1A
Organism: Homo sapiens
Source: UniProt family, family

Members (8):
PSMA1, PSMA2, PSMA3, PSMA4, PSMA5, PSMA6, PSMA7, PSMA8